Pathway figure: Intracellular interferon signalling pathways as potential regulators of covalently closed circular DNA in the treatment of chronic hepatitis B
Paper: Intracellular interferon signalling pathways as potential regulators of covalently closed circular DNA in the treatment of chronic hepatitis B. Zhi Yi Goh, et al. World J Gastroenterol. 2021 Apr 14;27(14):1369-1391. PMC8047536, F3
Candidate Homo sapiens genes, from OCR of the figure and alias matching: PRMT1, SOCS3, SOCS2, LTBR, ISG20, IFI16, CP
Candidate Mus musculus genes, from OCR of the figure and alias matching: Prmt1, Socs3, Socs2, Ifna, Ltbr, Isg20, Irf9, Tria1, Ps, Cp

Caption: Anti-covalently closed circular DNA strategies and antagonistic hepatitis B virus proteins that modulate the interferon signalling pathway. Hepatitis B virus (HBV) has developed multiple mechanisms that target different parts of the intracellular interferon (IFN) signalling pathway to avert elimination by IFN treatment. Therapeutic agents that counter HBV anti-IFN signalling activities or enhance the strength of host cell IFN signalling may be beneficial to increase the efficiency of IFN treatment for the elimination or silencing of covalently closed circular DNA. HBV: Hepatitis B virus; IFN: Interferon; PEG: Pegylated form; SOCS: Suppressor of cytokine signalling; PKC-δ: Protein kinase C-delta; IRF: Interferon regulatory factor; JAK: Activate janus kinase; STAT: Signal transducers and activators of transcription; Pol/RT: Polymerase/reverse transcriptase; TNF: Tumour necrosis factor; ISGs: Interferon-stimulated genes; ISRE: Interferon-stimulated response elements; cccDNA: Covalently closed circular DNA.
